Complex: PCNA homotrimer
Organism: Saccharomyces cerevisiae S288C
Complex Portal accession: CPX-544
Also called: PCNA complex; Proliferating Cell Nuclear Antigen complex; Proliferating Cell Nuclear Antigen
Assembly: Homotrimer

Role in DNA replication, repair, cell-cycle control, and chromatin remodeling. Exists as a double back-to-back homotrimeric ring which encircles double-stranded DNA and slides spontaneously across it. Loaded onto at template-primer junctions synthesized on unwound DNA during S phase in an ATP-dependent process by replication factor C (CPX-545), where it recruits replicative DNA polymerases and stimulates their activity. The process of chromatin assembly is tightly coupled to DNA replication or repair and the double homotrimer allows DNA polymerase delta to binds to one homotrimer whilst the chromatin assembly factor-1 CNOT7 binds to the other.

Properties: M.W = 100kDa (homotrimer), the double homotrimer = 200kDa. The inner cavity of the protein ring has a diameter of about 30 A. The inner surface of the ring has a positive electrostatic potential with as many as 10 positively charged amino acids per subunit protruding from alpha helices inward into the central cavity.

Gene Ontology: PCNA complex (GO:0043626); DNA polymerase processivity factor activity (GO:0030337); DNA binding (GO:0003677); nucleus (GO:0005634); positive regulation of DNA repair (GO:0045739); positive regulation of DNA replication (GO:0045740)

Components:
- POL30 (DNA sliding clamp PCNA, UniProt P15873), 3 copies

PDB structures: 1PLR, 1PLQ, 6d0r, 3gpm, 6w9w, 3f1w, 5v7k, 5v7l, 5t9d, 6cx2, 6wac, 4yhr, 6d0q, 6cx4, 6cx3, 5v7m
Evidence: physical interaction evidence used in manual assertion (ECO:0000353); intact:EBI-1208731
References: PMID 15210332, PMID 29499038